MNXR172576: reaction in the MetaNetX namespace

Reaction: CDP-L-glutamine + diphosphate = CTP + N(5)-phospho-L-glutamine
Not balanced or not checked.
EC numbers: 2.7

The same reaction in each source database:
- SABIO-RK 14748: CTP + N5-Phospho-L-glutamine = Diphosphate + CDP-L-glutamine
